Reaction: (S)-1-pyrroline-5-carboxylate (MNXM1105060) + NAD(P) (MNXM137) + 2 H2O (WATER) = NAD(P)H (MNXM162231) + L-glutamate (MNXM741173)
Not balanced or not checked.
Compounds:
- (S)-1-pyrroline-5-carboxylate (MNXM1105060; chebi:17388), C5H6NO2, charge -1, SMILES O=C([O-])[C@@H]1CCC=N1
- NAD(P) (MNXM137; metacycM:NAD-P-OR-NOP), C21H25N7O14P2*, charge -1, SMILES [*]O[C@@H]1[C@H](O)[C@@H](COP(=O)([O-])OP(=O)([O-])OC[C@H]2O[C@@H]([N+]3=CC=CC(C(N)=O)=C3)[C@H](O)[C@@H]2O)O[C@H]1N1C=NC2=C(N)N=CN=C21
- H2O (WATER; mnx:WATER), H2O, charge 0, SMILES [H]O[H]
- NAD(P)H (MNXM162231; metacycM:NADH-P-OR-NOP), C21H26N7O14P2*, charge -2, SMILES [*]O[C@@H]1[C@H](O)[C@@H](COP(=O)([O-])OP(=O)([O-])OC[C@H]2O[C@@H](N3C=CCC(C(N)=O)=C3)[C@H](O)[C@@H]2O)O[C@H]1N1C=NC2=C1N=CN=C2N
- L-glutamate (MNXM741173; chebi:29985), C5H8NO4, charge -1, SMILES [NH3+][C@@H](CCC(=O)[O-])C(=O)[O-]

The same reaction in each source database:
- ModelSEED: 2 H2O + 1-Pyrroline-5-carboxylate + NAD-P-OR-NOP = L-Glutamate + H+ + NADH-P-OR-NOP

Names: pyrroline-5-carboxylic acid dehydrogenase; (S)-1-pyrroline-5-carboxylate:NAD+ oxidoreductase; 1-pyrroline dehydrogenase; 1-pyrroline-5-carboxylate dehydrogenase; 1-pyrroline-5-carboxylate:NAD+ oxidoreductase; L-pyrroline-5-carboxylate-NAD+ oxidoreductase; RXN-11632.c; delta1-pyrroline-5-carboxylate dehydrogenase; delta1-pyrroline-5-carboxylic acid dehydrogenase; pyrroline-5-carboxylate dehydrogenase; RXN-11632.m; RXN-7183.c; RXN-7183.m
EC numbers: 1.5.1.12 (Transferred entry: 1.2.1.88)
Source identifiers: ModelSEED rxn22005, ModelSEED rxn28198, ModelSEED rxn28336, ModelSEED rxn28337
MetaNetX MNXR176109
